Defb2 (MGI:MGI:1338754)
GO-CAM causal activity model. Organism: Mus musculus.

Annotated activities:
- Defb2 acts causally upstream of or within defense response to bacterium (occurs in cornea) [PMID 19155510]